sodium arsenite (part 3 of 66)
Homo sapiens, Comparative Toxicogenomics Database, MeSH C017947

- HSPA1B, HSPA6, HSPA8 (PMID 10544156)
- MT1A, MT1G, MT1X (PMID 11693492)
- NFE2L2, S100A8, S100A9 (PMID 23165982)
- AKR1C1, AKR1C2 (PMID 19696165)
- ALDH1A1, CDH2 (PMID 27224422)
- APEX1, TXN (PMID 12076508)
- AR, TRPV1 (PMID 22083529)
- AREG, ERBB2 (PMID 32599262)
- BAX, CASP3 (PMID 19615344)
- BIRC5, HSPA9 (PMID 22706169)
- CASP1, IL18 (PMID 38689138)
- CAT, SRXN1 (PMID 20100676)
- CLDN4, CLDN7 (PMID 24349408)
- CORO1B, PPME1 (PMID 28336213)
- CXCL8, JUN (PMID 10521501)
- CYP19A1, SNAI1 (PMID 24068038)
- EHMT1, OGG1 (PMID 38146662)
- ESR1, IL1B (PMID 21776218)
- FGF2, NOS3 (PMID 12703962)
- GCLC, GSR (PMID 12441363)
- HSP90AA1, HSP90AB1 (PMID 12119132)
- HSPA5, RYR1 (PMID 33241020)
- JAK2, STAT3 (PMID 28444938)
- MIR2909, SP1 (PMID 23562784)
- MMP9, PLAU (PMID 21167264)
- SAT1, SEPHS2 (PMID 38447685)
- TET1, TET2 (PMID 29175454)
- TNF, TNFSF10 (PMID 15028728)
- ABCB1 (PMID 1967174)
- ABCB6 (PMID 21266531)
- ABCC2 (PMID 11408547)
- AS3MT (PMID 25194983)
- ATF5 (PMID 18055463)
- BBC3 (PMID 34798143)
- BIRC2 (PMID 14970392)
- CASP9 (PMID 30460075)
- CCL2 (PMID 15689417)
- CCNA1 (PMID 20654705)
- CCND1 (PMID 17005224)
- CD34 (PMID 30167605)
- COL1A2 (PMID 18182400)
- CYP1A1 (PMID 19033395)
- DNMT1 (PMID 31150806)
- DOT1L (PMID 29161537)
- EDN1 (PMID 28470405)
- F3 (PMID 33814512)
- FOXA1 (PMID 37269932)
- GPATCH3 (PMID 18505831)
- HMOX1 (PMID 10874044)
- HRAS (PMID 19464579)
- HSF1 (PMID 30309986)
- HSPA4 (PMID 11322385)
- HSPB1 (PMID 10379001)
- HSPD1 (PMID 10802388)
- IFI16 (PMID 25199682)
- IL10 (PMID 27427241)
- KRT16 (PMID 18629308)
- MAFG (PMID 11162468)
- MIR142 (PMID 30334557)
- MIR145 (PMID 29705342)
- MIR191 (PMID 29277653)
- MIR21 (PMID 26101800)
- MLH3 (PMID 23804311)
- MMP14 (PMID 24816914)
- MMP3 (PMID 36089002)
- MTOR (PMID 36444808)
- NFATC1 (PMID 29528074)
- NFATC3 (PMID 26220687)
- NFE2L1 (PMID 20805060)
- CYBB (PMID 39201564)
- NOX4 (PMID 27908234)
- PAWR (PMID 16966277)
- PSMB5 (PMID 32301004)
- PTGS2 (PMID 11835400)
- RAB31 (PMID 29049844)
- RELA (PMID 35298964)
- RIPK2 (PMID 24865968)
- RRM2B (PMID 21704725)
- SESN1 (PMID 26148435)
- SESN2 (PMID 38477077)
- SHC1 (PMID 33360347)
- SLC11A2 (PMID 39414034)
- SLC1A5 (PMID 33781819)
- SOD2 (PMID 20473585)
- SOX1 (PMID 39842615)
- SOX9 (PMID 32682831)
- SPINK1 (PMID 23699174)
- TERT (PMID 19337508)
- TFF1 (PMID 25728338)
- TNFRSF10B (PMID 15741166)
- TP53 (PMID 15734884)
- TRIB3 (PMID 19505541)
- VEGFA (PMID 11641398)
- WFDC21P (PMID 34953898)
- ZEB2 (PMID 21292642)

Sodium arsenite results in decreased expression of mRNA:
- A4GALT, AAAS, AADAT, AASDHPPT, ABCA7, ABCB10, ABCB6, ABCC5, ABCD2, ABCE1, ABCF2, ABHD10, ABHD12B, ABHD14A, ABHD14B, ABHD17C, ABLIM1, ACACA, ACAD8, ACAD9, ACADM, ACAT1, ACAT2, ACBD4, ACD, ACLY, ACOT11, ACOT2, ACOX3, ACP6, ACSF2, ACSL1, ACSL4, ACTL6A, ACTL8, ACTR1B, ACTR3B, ACTR5, ACYP1, ADA, ADAM10, ADAM8, ADAMTS15, ADAMTS3, ADARB2, ADAT2, ADAT3, ADCY3, ADD2, ADGRA3, ADGRE2, ADGRE5, ADGRL2, ADGRL3, ADNP, ADORA1, ADORA2B, ADPGK, ADRB2, ADSS2, AFG3L2, AGBL5, AGFG2, AGL, AGO1, AGPAT1, AGPAT3, AGPAT4, AGPAT5, AGTRAP, AHCTF1, AHCY, AIF1L, AIFM1, AIMP2, AK2, AKAP1, AKIP1, AKNAD1, AKR1C2, AKR7A2, AKT2, ALCAM, ALDH18A1, ALDH1B1, ALDH3A1, ALDH3A2, ALDH7A1, ALDOC, ALG1, ALG3, ALG6, ALG8, ALKBH2, ALKBH4, ALOX15B, ALYREF, AMACR, AMD1, AMER1, AMPD2, AMPH, AMZ2, ANAPC1, ANAPC15, ANAPC4, ANAPC5, ANAPC7, ANGEL1, ANGEL2, ANKFY1, ANKRD10, ANKRD13B, ANKRD16, ANKRD2, ANKRD26, ANKRD40, ANKRD54, ANKS6, ANKZF1, ANLN, ANO7, ANO9, ANP32A, ANP32AP1, ANP32B, ANP32E, ANPEP, ANTXR1, ANXA11, ANXA8, ANXA8L1, AOPEP, AP1M1, AP1M2, AP1S3, AP4M1, AP5S1, APEH, APEX2, APOBEC3C, APOO, APRT, ARAP3, ARF5, ARFRP1, ARGLU1, ARHGAP11A, ARHGAP5-AS1, ARHGEF16 (PMID 38568856)
- ARHGEF39, ARHGEF4, ARID2, ARID5B, ARL2, ARL4A, ARL4C, ARL4D, ARL5A, ARL6IP1, ARL6IP6, ARL9, ARLN, ARMC1, ARMC6, ARMC7, BMAL1, ARPP19, ARRB2, ARRDC1, ARSB, ARSJ, ARV1, ASAP3, ASB13, ASF1B, ASH2L, ASMTL, ASNSD1, ASPM, ASS1, ASS1P1, ATF1, ATG4C, ATIC, ATL2, ATP11C, ATP13A1, ATP1A1, ATP23, ATP2A1-AS1, ATP5F1A, ATP5F1B, ATP5F1C, ATP5IF1, ATP5MC1, ATP5MC2, ATP5MC3, ATP5ME, ATP5MF, ATP5PB, ATP5PF, ATP5PO, ATP6V0E2, ATP8B3, ATRIP, AUH, AURKA, AUTS2, AVEN, AVPI1, B3GALNT2, B3GAT3, B3GALT9, B4GALNT4, B4GALT1, B4GALT2, B4GALT5, B4GAT1, B9D1, B9D2, BACE1-AS, BAIAP2L2, BAK1P1, BANF1, BBS10, BBS2, BBS5, BCAM, BCAR3, BCAT2, BCKDHB, BCKDK, BCL11A, BCL3, BCL6, BCLAF1, BCS1L, BDKRB1, BDKRB2, BDNF, BEND3, BEX3, BICC1, BID, BIK, BIVM, BLM, BLMH, BLOC1S4, BMP1, BMPR1B, BMS1, BNC1, BOLA1, BOLA3, BOP1, BPHL, BPNT1, BRAT1, BRCC3, BRD3, BRD3OS, BRI3BP, BRIX1, BRMS1L, ABTB3, BTBD2, BTBD6, BTD, BTN3A2, BUB1, BUB1B, BUB3, BYSL, BZW2, C10orf88B, CSTPP1, C11orf68, C11orf71, C11orf86, NOPCHAP1, UQCC6, C15orf61, PHAF1, CLMB, C16orf95, C17orf58, C19orf25, C19orf44, C1GALT1C1, C1orf116, C1orf159, C1orf174, C1orf216, C1orf226, C1QBP, C1QTNF1, C1R, C1RL (PMID 38568856)
- C21orf58, C22orf39, C2CD5, C2orf15, C2orf69, C3, C3AR1, C4orf46, NICOL1, C5orf15, C5orf24, C5orf63, C6orf120, C8orf33, CFAP418, C9orf40, CA12, CA9, CABIN1, CABLES1, CACNA2D3, CADM3, CADM3-AS1, CALHM2, CALM3, CAMKK1, CAMKK2, CAND1, CAPRIN1, CARD19, CARNMT1, CASC19, CASP1, CASP8AP2, CATSPER3, CAV2, CAVIN2, CAVIN3, CBLC, CBR1, CBR4, CBX1, CBX3, CBX8, CBY1, CC2D2A, CCDC124, CCDC137, CCDC138, CCDC169, CFAP119, CCDC25, CCDC28B, CCDC34, CCDC47, CCDC51, CCDC57, MIX23, CCDC61, CCDC69, CCDC86, CCDC88C, CCM2, CCN3, CCNA2, CCNB1, CCNB2, CCNF, CCNQ, CCP110, CCT2, CCT3, CCT5, CCT6A, CCT7, CD109, CD14, CD1D, CD276, CD320, CD46, CD70, CD82, CD99L2, CDC25C, CDC42EP4, CDC45, CDC6, CDC7, CDCA2, CDCA3, CDCA4, CDCA5, CDCA7, CDCA7L, CDH3, CDK10, CDK18, CDK2, CDK5, CDK5RAP1, CDKL1, CDKN1C, XTBD1, CDPF1, CDT1, CEBPD, CENPA, CENPB, CENPF, CENPH, CENPM, CENPV, CENPX, CEP63, CEP78, CEP83, CEP89, CEPT1, CES2, CETN3, CFAP298, CFAP97, CGREF1, CHAC2, CHAF1B, CHAMP1, CHCHD1, CHCHD4, CHCHD6, CHD1L, CHEK1, CHEK2, CHID1, CHLSN, CHML, CHMP6, CHN1, CHRAC1, CHRNA5, CHST10, CHST12, CHST14, CHST3, CIAO1, CIAO2A, CIAO3, CIAPIN1, CINP, CIP2A (PMID 38568856)
- CIPC, CISD1, CISD3, CITED4, CKB, CKMT1A, CKMT1B, CLCA2, CLCN3P1, CLMP, CLN6, CLNS1A, CLP1, CLPB, CLPP, CLPTM1L, CLSPN, CLSTN3, CLUH, CLUHP3, CMBL, CMSS1, CMTM7, CNDP2, CNOT11, CNOT9, CNP, CNPY4, CNTLN, COA4, COA6-AS1, COA7, COASY, COBL, COG2, COG7, COG8, COL12A1, COL17A1, COL27A1, COL4A6, COLGALT1, COMMD2, COMTD1, COPS7A, COPS8, COQ10A, COQ2, COQ4, COQ5, COQ8A, COQ8B, COQ9, CORO2A, COTL1, COX10, COX11, COX14, COX15, COX16, COX18, COX5A, COX5BP6, COX7B, COX8A, CPAP, CPNE1, CPNE2, CPOX, CPSF1, CPSF2, CPSF3, CPSF6, CPT2, CPTP, CPVL, CREB3L4, CREBZF, CREG2, CRLF3, CRNDE, CROT, CRTAP, CRYBG1, CS, CSE1L, CSF1, CSK, CSNK1G2, CSTF1, CSTF2T, CSTF3, CTBP2, CTCF, CTDNEP1, CTDSPL, CTPS1, CTPS2, CTSD, CTU2, CUEDC2, CUL4B, CUTC, CXADR, CXCR4, CXorf38, CYB561, CYB561A3, CYB5A, CYC1, CYCS, CYFIP2, CYP1B1-AS1, CYP27B1, CYP4X1, CYREN, DAG1, DALRD3, DANCR, DAPK2, DARS1, DARS2, DBI, DBR1, DCAF1, DCAF4, DCAF6, DCAF8, DCAKD, DCBLD1, DCK, DCLRE1B, DCPS, DCTPP1, DCUN1D4, DCXR, DDHD2, DDI2, DDIAS, DDIT4, DDOST, DDTL, DDX11, DDX12P, DDX17, DDX18, DDX19A, DDX20, DDX21, DDX23 (PMID 38568856)
- DDX28, DDX31, DDX39A, DDX46, DDX56, DEAF1, DECR2, DEK, DENND2D, DENND6A, DEPTOR, DEXI, DFFB, DGCR2, DGUOK, DHCR24, DHCR7, DHFR, DHODH, DHPS, DHRS1, DHRS11, DHRS13, DHRS4, DHRS4-AS1, DHRS4L2, DHTKD1, DHX15, DHX30, DHX32, DHX33, DHX35, DHX37, DHX9, DICER1-AS1, DIMT1, DIS3L2, DIXDC1, DLAT, DLG5, DLGAP5, DLK2, DMAC1, DMC1, DMKN, DNA2, DNAAF2, DNAAF5, DNAJC11, DNAJC19, DNAJC9, DNER, DNM1, DNM1L, DNPH1, DNTTIP2, DPCD, DPH1, DPH2, DPH5, DPH6, DPH7, DPM2, DPM3, DPYD, DPYSL2, DROSHA, DSC3, DSCC1, DSE, DSN1, DTL, DTWD1, DTX2, DTX4, DTYMK, DUBR, DUS1L, DUS2, DUSP1, DUSP23, DUSP7, DUT, DVL2, DYNLT1, DZIP1, E2F2, E2F4, E2F5, E2F8, EARS2, EBAG9, EBF1, EBNA1BP2, EBP, EBPL, ECE1, ECH1, ECHDC3, ECHS1, ECI2, ECSIT, ECT2, EDEM2, EDEM3, EDN2, EEF1AKMT1, EEF1AKMT2, EEF1AKMT4, METTL13, EEF1B2, EEF1E1, EEF1E1P1, EEF2K, EEF2KMT, EEFSEC, EFCAB5, EFEMP1, EFHC1, EFNA1, EFNA5, EFNB3, EFTUD2, EHF, EHMT2, EI24, EID1, EID2, EIF1AX, EIF2AK4, EIF2B3, EIF2B4, EIF2B5, EIF2D, EIF2S1, EIF3B, EIF3I, EIF4E, EIF4E2, EIF5A, ELAC1, ELAC2, ELAVL2, ELMO3, ELOF1, ELOVL1, ELOVL6, ELP1, EMC1, EMC8 (PMID 38568856)
- EMC9, EMD, EMP2, EMP3, EMSLR, ENDOD1, ENG, ENGASE, ENO1, ENOPH1, ENOSF1, ENTPD2, ENTR1, EPS8L2, ERAL1, ERCC6L, EREG, ERG28, ERGIC1, ERI3, ERLIN1, ERLIN2, ERMARD, ERVMER34-1, ESD, ESPL1, ESRP2, ESRRA, ESYT2, ETAA1, ETHE1, ETNK2, ETS2, ETV1, ETV6, EVA1C, EVI2B, EXO1, EXOSC10-AS1, EXOSC3, EXOSC5, EXOSC7, EXOSC9, EXT2, EYA1, EYA3, F2R, FAAP20, FADD, FADS2, FAHD1, FAIM, VCF2, FAM110A, FAM111A, FAM120C, FAM131A, TIMCC, FAM162A, FAM174C, ENTREP3, FAM201A, SLX9, FAM20C, MIMS2, FAM216A, FAM241A, FAM76A, FAM78B, FAM81A, SACK1D, FAM86DP, CIBAR1, FAM9B, FANCD2, FANCF, FANCG, FANCI, FARS2, FARSA, FARSB, FAS, FASTKD1, FASTKD2, FASTKD3, FAT1, FAT2, FAXC, FBH1, FBN2, FBXL15, FBXL6, FBXO17, FBXO21, FBXO31, FBXO43, FBXO45, FBXO5, FBXO9, FBXW5, FBXW9, FCHO1, FDFT1, FDX1, FDXACB1, FDXR, FERMT1, FH, FHOD1, FIBP, FIGNL1, FIRRM, FITM2, FJX1, FKBP3, FKBP5, FKBP7, FKBPL, FLAD1, FLOT2, FLVCR1, FLYWCH2, FOSL2, FOXC2, FOXM1, FOXO1, FOXP1, FOXP4-AS1, FOXRED1, FOXRED2, FPGS, FPGT, FRAT2, FRMPD2, FSAF1, FTSJ1, FUT8, FXN, FXYD3, FZD2, FZD3, FZD6, G3BP1, G6PC3, G6PD, GABPB1-IT1, GABRA2, GADD45GIP1, GALE, GALK1 (PMID 38568856)
- GALNT14, GALNT15, GALNT18, GALNT2, GALNT3, GALNT6, GAMT, GANAB, GAREM1, GAS1, GAS1RR, GAS2L1, GASK1B, GATB, GATC, GATD1, GATD3, GATD3B, GCAT, GCDH, GCFC2, GCSH, GEMIN2, GEMIN4, GEMIN5, GEMIN6, GEMIN8, GFM1, GFOD1, GFOD2, GGACT, GGT5, GID4, GID8, GIGYF1, GIN1, GINS2, GINS4, GIT1, GJB3, GJB5, GLB1L2, GLE1, GLI3, GLIDR, GLIS1, GLOD4, GLRX5, GLT8D1, GLUD1, GLUL, GM2A, GMCL1, GMDS, GMFB, GMNN, GMPR, GMPS, GNAI1, GNB1L, GNB4, GNL3, GNL3L, GNPTAB, GOLIM4, GOLM1, GON7, GOPC, GOT2, GPAA1, GPATCH4, GPC6, GPD1L, GPD2, GPHN, GPI, GPM6B, GPR141, GPR183, GPR27, GPR39, GPR87, GPSM2, GPX1P1, GRAMD1A, GRAMD2A, GRB7, GRHL3, GRHPR, GRINA, GRWD1, GSDMD, GSEC, GSTA4, GSTK1, GSTO2, GTF2F2, GTF2H2, GTF2H2C, GTF2H5, GTF2I, GTF3A, GTF3C2, GTPBP3, GTPBP6, GTSE1, GUF1, GUK1, GUSB, GXYLT2, GYS1, H1-1, H1-10, H2AC13, H2AX, H2AZ2, H2BC7, H2BC9, H3-3A, H3C10, H3C12, H3C7, H3P6, H6PD, HACD2, HADH, HAGHL, HARS2, HASPIN, HAUS1, HAUS3, HAUS4, HAUS7, HCFC1R1, HDAC1, HDAC2, HDAC4-AS1, HDAC5, HDDC2, HDGF, HDHD2, HDHD5, HEATR3, HELLPAR, HELLS, HEMK2, HERC3, HES1, HES2, HES7 (PMID 38568856)
- HEXD, HFE, HGH1, HIGD2A, HILPDA, HIRA, HIRIP3, HMBS, HMG20B, HMGA2-AS1, HMGB1, HMGB1P10, HMGB1P5, HMGB1P6, HMGB2, HMGB3, HMGCR, HMGN1, HMGN1P36, HMGN2, HMGN3, HMGN4, HMGN5, HMOX2, HNRNPA1, HNRNPA1P10, HNRNPA2B1, HNRNPAB, HNRNPDL, HNRNPF, HNRNPH1, HNRNPM, HNRNPR, HNRNPUL1, HOOK2, HOXA10-AS, HOXA2, HOXA4, HOXA5, HOXA-AS3, HOXB4, HPCAL1, HPDL, HPS6, HPSE, HR, HRAS, HRCT1, HROB, HS3ST3A1, HS3ST3B1, HS6ST1, HS6ST2, HSD11B1L, HSD17B10, HSD17B7, HSD17B8, HSD3B7, HSPBP1, HSPD1, HSPE1, HYAL1, HYKK, HYLS1, IAH1, IARS2, ICE2, ICMT, IDH2, IDH3A, IDH3G, IDUA, IFIH1, IFIT5, IFNGR1, IFRD2, IFT122, IFT172, IFT57, IFT81, IGFL2-AS1, IGSF3, IGSF8, IKBKB, IKBKE, IL15RA, IL1R1, IL1R2, IL20RA, IL27RA, IL4R, ILF2, ILF3, ILF3-DT, IMMP2L, IMMT, IMP3, IMP4, IMPA2, IMPACT, IMPDH2, ING5, INPP5D, INTS10, INTS11, INTS14, INTS3, INTS5, INTS8, INTS9, IPO5, IPO7, IPO9, IQANK1, IRAK1BP1, IREB2, IRF2, IRF6, IRX2, IRX3, IRX5, ISCA1, ISCA2, ISG20L2, ISM1, ISOC2, ITGAE, ITGB1BP1, ITGB3BP, ITGB8, ITPK1, IVD, IVNS1ABP, JADE1, JAG2, JAGN1, JMJD8, JPH2, JPT1, JPT2, JRK, JRKL, JTB, KANK1, KANSL2, KARS1, KAT2A, KATNB1, KAZN, KBTBD6 (PMID 38568856)
- KCNIP3, KCNK2, KCNK5, KCNN4, KCNV2, KCTD1, KCTD14, KCTD20, KCTD3, KCTD6, KDF1, KHDC1, KHDRBS1, BLTP2, KIAA1143, KIAA1671, KICS2, KIF11, KIF18B, KIF20A, KIF22, KIF23, KIF2C, KIFBP, KIFC1, KIRREL1, KLF5, KLHDC3, KLHDC4, KLHL13, KLHL23, KLHL4, KLHL9, KNL1, KNOP1, KNSTRN, KPNA2, KPNA3, KRABD3, KRI1, KRT14, KRT16, KRT6A, KRT7, KRT7-AS, KRT80, KRT81, KRT86, KRT87P, KRTCAP3, KTI12, L2HGDH, L3HYPDH, LAD1, LAGE3, LAMA5, LAMTOR2, LAMTOR4, LANCL1, LAPTM4B, LAPTM5, LARGE2, LARS2, LAS1L, LBR, LCE1E, LCLAT1, LCMT2, LDAH, LDHA, LDHB, LDLR, LDLRAD3, LDLRAP1, LENG9, LETM1, LETMD1, LFNG, LGALS3BP, LGR4, LIAS, LIMK2, LIN7C, LINC00460, LINC00471, LINC00520, LINC00578, LINC00705, LINC00842, LINC00887, LINC00896, LINC00920, LINC00997, LINC01003, LINC01311, LINC01315, LINC01355, LINC01515, LINC01521, LINC01806, LINC02188, LINC02381, LINC02562, LINC02595, LIPA, LIX1L, LLPH, LMLN, LMO3, LNCAROD, LNPEP, LOXL1, LOXL2, LOXL3, LPAR6, LPCAT1, LPCAT3, LPCAT4, LPIN3, LRATD2, LRCH3, LRFN1, LRFN4, LRG1, LRIG3, LRP4, LRP5, LRP8, LRR1, LRRC14, LRRC20, LRRC27, LRRC40, LRRC45, LRRC58, LRRC61, LRRC8D, LRRK1, LSM10, LSM2, LSM4, LSM5, LSM6, LSM7, LSP1, LSS, LTA4H, LTBR, LTF, LTV1 (PMID 38568856)
- LUC7L3, LURAP1, LY6D, LY6G5C, LY6K, LYAR, LYN, LYPD3, LYPLA2, LYRM7, LYSMD2, MACROD1, MAGEF1, MAGI3, MAK16, MAL2, MAN1B1-DT, MAN2A2, MANEA, MANEAL, MAOA, MAP3K20, MAP3K21, MAP3K5, MAP3K8, MAPK12, MAPK9, MARS2, MARVELD1, MARVELD2, MAST4-AS1, MAT2A, MAT2B, MATR3, MBLAC2, MBNL1, MBOAT1, MBP, MBTPS1, MBTPS2, MCAT, MCC, MCCC1, MCCC2, MCM10, MCM3, MCM3AP-AS1, MCM4, MCM6, MCMBP, MCRIP2, MCRS1, MCTP2, MCTS1, MCUB, MDFI, MDH2, MDM4, MDN1, MEAK7, MECOM, MECR, MED14, MED18, MED20, MED24, MELK, MELTF-AS1, MEN1, MESD, MESP1, MEST, METAP1, METAP1D, METRN, METTL1, METTL16, METTL17, METTL21A, METTL26, METTL3, METTL5, TMT1A, METTL8, MHENCR, MICOS13, MIDEAS, MINCR, MINDY1, MIOS, MIPEP, MIR17HG, MIR1915HG, MIR3685, MIR4453HG, MIR762HG, MIR924HG, MIRLET7BHG, MIS18BP1, MKS1, MLH3, MLKL, MLLT6, MLST8, MLX, MMAB, MMACHC, MMD, MMP17, MMP28, MMS19, MMS22L, MND1, MNX1-AS1, MOB3A, MOB3B, MOGS, MOK, MON1A, MOSPD3, MOV10, MPG, MPHOSPH9, MPI, MPLKIP, MPST, MPV17, MPV17L2, MRE11, MRFAP1L1, MRGBP, MRI1, MRM1, MRM3, MRPL11, MRPL14, MRPL15, MRPL16, MRPL17, MRPL19, MRPL2, MRPL20, MRPL20-AS1, MRPL23, MRPL24, MRPL27, MRPL3, MRPL30, MRPL32, MRPL34 (PMID 38568856)
- MRPL36, MRPL39, MRPL4, MRPL40, MRPL41, MRPL42, MRPL44, MRPL46, MRPL50, MRPL57, MRPS12, MRPS14, MRPS16, MRPS17, MRPS18B, MRPS2, MRPS21, MRPS23, MRPS25, MRPS26, MRPS27, MRPS28, MRPS31, MRPS33, MRPS34, MRPS5, MRPS7, MRPS9, MRS2, MRTO4, MSI2, MSTO1, MTATP6P1, MTCH2, MT-CO1, MTCO1P12, MTCO3P12, MTERF2, MTERF3, MTERF4, MTFMT, MTFR1L, MTFR2, MTHFD1, MTIF3, MTLN, MTND2P28, MTPAP, MTRES1, MTRR, MTX1, MUC1, MVK, MXD4, MYB, MYBBP1A, MYBL2, MYCBP, MYD88, MYO19, MYO1E, MYO5C, MZT1, MZT2A, MZT2B, NAA10, NAA15, NAA25, NAA38, NAA40, NAA80, NAAA, NAB1, NABP2, NACA, NAE1, NAGLU, NANS, NAP1L4, NAPEPLD, NAPRT, NARS2, NASP, NAT10, NAT14, NAV1, NAXE, NBN, NCAPD2, NCAPD3, NCAPG, NCAPG2, NCAPH, NCAPH2, NCBP1, NCBP2AS2, NCK2, NCKIPSD, NUCLEOLIN, NCOA7, NCSTN, NDC1, NDRG3, NDUFA11, NDUFA2, NDUFA3, NDUFA5, NDUFA8, NDUFAF4, NDUFAF6, NDUFAF8, NDUFB10, NDUFS2, NDUFS3, NDUFS6, NDUFS7, NDUFS8, NDUFV1, NDUFV2P1, NEDD1, NEIL2, NEK9, NELFCD, NET1, NETO2, NEURL1B, NF2, NFATC3, NFE2, NFIA, NFS1, NFXL1, NFYC, NGEF, NIF3L1, NIFK, NIP7, NIPAL3, NIPSNAP1, NIPSNAP2, NIPSNAP3A, NIPSNAP3B, NKRF, NLE1, NLGN4X, NLN, NME3, NME4, NME8, NMRAL1 (PMID 38568856)
- NMT2, NMU, NNMT, NOA1, NOB1, NOC2L, NOC3L, NOC4L, NOL10, NOL11, NOL12, NOL8, NOL9, NOP14, NOP16, NOP58, NOTCH1, NOX5, NPHP4, NPM1, NPM1P27, NPM3, NPR3, NPRL2, NPRL3, NR1H3, NR2C2AP, NR2F2, NRM, NRP2, NSA2, NSD1, NSD2, NSDHL, NSL1, NSMCE1, NSMCE4A, NSMF, NSUN2, NSUN5P1, NSUN5P2, NT5C, NT5C3A, NT5C3B, NT5DC1, NT5DC2, NT5M, NTMT1, NTPCR, NUBP2, NUBPL, NUCKS1, NUDCD2, NUDCD3, NUDT1, NUDT12, NUDT15, NUDT16, NUDT19, NUDT22, NUDT3, NUDT6, NUDT8, NUF2, NUFIP1, NUP107, NUP133, NUP155, NUP160, NUP188, NUP205, NUP35, NUP37, NUP62, NUP62CL, NUP85, NUP93, NUSAP1, NUTF2, NXT1, OAS1, OAS3, OBSL1, OCEL1, OGDH, OGFOD3, OLAH, OMA1, OPN3, ORAI1, ORC1, ORC2, ORC5, OSBPL10, OSBPL5, OSGEP, OSGEPL1, OSMR, OTUB1, OTUD6B, OTX1, OXCT1, OXLD1, OXNAD1, OXSM, P3H3, P4HTM, PA2G4, PABPC4L, PABPN1, PACSIN3, PAFAH1B2, PAFAH1B3, PAGR1, PAICS, PAK1IP1, PAK6, PALB2, PAN2, PANK1, PANK4, PAPLN, PAQR4, PAQR5, PAQR7, PARD6A, PARK7, PARN, PARS2, PARVB, PASK, PATZ1, PAX8-AS1, PAXBP1, PAXIP1, PAXX, PBK, PBX1, PC, PCCA, PCCA-DT, PCDH9, PCID2, PCIF1, PCLAF, PCNP, PCOLCE2, PCSK6, PCYOX1, PCYOX1L (PMID 38568856)
- PCYT2, PDAP1, PDCD11, PDCD2, PDCD2L, PDCD5, PDCL3, PDE10A, PDE4B, PDE4D, PDGFRL, PDHA1, PDHB, PDIA5, PDK1, PDK3, PDLIM2, PDS5B, PDSS1, PDZD2, PDZK1IP1, PEBP1, PEMT, PERP, PET117, PEX11B, PEX2, PEX3, PEX5, PFAS, PFKL, PFKM, PGAM1, PGAM5, PGAP2, PGAP4, PGLS, PGM1, PGP, PGS1, PHACTR2, PHACTR4, PHB1, PHB2, PHC2, PHF12, PHF14, PHF19, PI4K2B, PIAS1, PIAS3, PICK1, PIDD1, PIF1, PIGC, PIGF, PIGG, PIGK, PIGM, PIGO, PIGS, PIGU, PIGW, PIGX, PIK3C2B, PIK3R1, PIM3, PIN1, PINLYP, PINX1, PIP4K2B, PITPNB, PITX1, PKMYT1, PKP3, PLA2G4A, PLAC8, PLAT, PLCB2, PLCD3, PLD2, PLEKHA2, PLEKHA6, PLEKHG3, PLEKHG5, PLEKHJ1, PLK1, PLK4, PLLP, PLOD1, PLPP2, PLS1, PLXNA1, PLXNB1, PM20D2, PMPCA, PMS1, PMS2, PMVK, PNKD, PNN, PNO1, PNP, PNPLA4, PNPO, PNPT1, PODXL, PODXL2, POFUT1, POFUT4, POGK, POGLUT1, POGLUT3, POLA1, POLA2, POLD2, POLD3, POLDIP2, POLE2, POLE3, POLG2, POLR1B, POLR1C, POLR1D, POLR1G, POLR2F, POLR2H, POLR2I, POLR2J4, POLR2L, POLR2M, POLR3B, POLR3E, POLR3G, POLR3H, POLR3K, POM121L9P, POMK, PON2, POP1, POP5, POP7, PPA1, PPA2, PPAT, PPIA, PPIAP22, PPIF, PPIH, PPIL1 (PMID 38568856)
- PPIL3, PPL, PPM1G, PPOX, PPP1CC, PPP1R14B, PPP1R14B-AS1, PPP1R14BP2, PPP1R14BP3, PPP1R14C, PPP1R16A, PPP1R35, PPP2R1B, PPP2R3B, PPP4R1, PPP5C, PPTC7, PRCC, PRDX3, PRDX4, PRELID1, PRELID2, PREP, PRICKLE3, PRIM1, PRKAA1, PRKAG2, PRKAG2-AS1, PRKAR1B, PRKDC, PRKX, PRMT2, PRMT3, PRMT5, PRMT6, PRMT7, PROCR, PROSER2, PRPF19, PRPF31, PRPF38B, PRPF39, PRPF4, PRP4K, PRPF8, PRPS1, PRPS2, PRR15L, PRR19, PRR22, PRR3, PRR5, PRR7, PRR7-AS1, PRRT3-AS1, PRSS21, PRTG, PRUNE1, PRXL2B, PSD4, PSKH1, PSMA1, PSMB8-AS1, PSMD5, PSMD7, PSME1, PSME3, PSMG1, PSMG3, PSMG4, PSPC1, PSRC1, PSTPIP2, PTAFR, PTBP1, PTCD2, PTCD3, PTCHD4, PTDSS2, PTGER2, PTGES, PTGES2, PTGFR, PTGFRN, PTK2B, PTK7, PTMA, PTMAP2, PTMAP5, PTPN13, PTPN18, PTPN2, PTPN6, PTPRE, PTPRU, PTTG1, PTX3, PUDP, PUF60, PUM3, PUS3, PUS7, PUS7L, PUSL1, PWP1, PXDN, PXMP2, PXMP4, PXN-AS1, PXYLP1, PYCARD, PYCR3, PYGL, PYGO2, PYM1, PYURF, QARS1, QDPR, QRFPR, QRSL1, QSOX2, QTRT1, QTRT2, R3HDM1, R3HDM2, RAB17, RAB1B, RAB20, RAB26, RAB27B, RAB34, RAB36, RAB3D, RAB40B, RAB8A, RABEPK, RABGGTA, RABL2B, RAC3, RACGAP1, RACK1, RAD21, RAD51AP1, RAD51D, RAD52, RAD54L, RAET1G, RALGDS, RAMP1, RAN (PMID 38568856)
- RANBP1, RANBP6, RANGAP1, RARRES1, RASA3, RASD1, RASL11B, RAVER2, RBBP4, RBBP7, RBBP8, RBFA, RBL1, RBL2, RBM12, RBM14, RBM17, RBM23, RBM26, RBM28, RBMS2, RBMS3-AS3, RBMX, RBMXL1, RCC1, RCC1L, RCC2, RCCD1, RCN2, RDH13, RDH14, RECQL5, REEP4, RERG, RETSAT, REXO4, RFC3, RFC4, RFC5, RFESD, RFT1, RFX7, RHBDF2, RHEBP2, RHNO1, RHOBTB2, RHOG, RHOV, RHPN1, RIBC2, RIDA, RILPL2, RIN1, RIN2, RIN3, RIOX1, RIOX2, RIPK4, RITA1, RMI1, RNASEH2A, RNASEH2B, RNF126, RNF130, RNF135, RNF138, RNF145, ARK2C, RNF170, RNF213, RNF214, RNF26, RNF34, RNPEP, RNPS1, ROBO1, ROR1, RORC, RPA1, RPA3, RPE, RPGRIP1L, RPIA, RPL11, RPL13, RPL13A, RPL17, RPL18, RPL22, RPL23A, RPL23AP82, RPL27, RPL29, RPL3, RPL35, RPL36, RPL36A, RPL37P6, RPL4, RPL41P1, RPL5, RPL7A, RPL7L1, RPP25L, RPP38, RPP40, RPRD1A, RPS11, RPS15A, RPS17, RPS18, RPS2, RPS21, RPS23, RPS24, RPS27A, RPS29, RPS3, RPS5, RPS8, RPSA, RPSAP4, RPSAP9, RPUSD1, RPUSD3, RRAD, RRP1, RRP15, RRP1B, RRP36, RRP8, RRS1, RSAD1, RSL1D1, RSRP1, RSU1, RTKN, RTL10, RTL8A, RTL8B, RTN4IP1, RUSC1, RUVBL2, RWDD2B, RWDD4, RWDD4P2, RXYLT1, RYK, S100A14, S100A16 (PMID 38568856)
- S100A3, S100A4, S100A6, S1PR3, SAA1, SAAL1, SAC3D1, SACM1L, SACS, SAMD1, SAMD10, SAMM50, SAP30, SAP30-DT, SAPCD2, SAYSD1, SCAP, SCARA3, SCARB1, SCD, SCD5, SCLY, SCMH1, SCNN1A, SCNN1B, SCNN1G, SCO1, SCRN2, SDC1, SDHA, SDHAF1, SDHAF3, SDHD, SDR16C5, SDR39U1, SEC14L2, SEH1L, SELENON, SELENOO, SELENOT, SEMA3C, SEMA4B, SEPHS1, SEPTIN1, SEPTIN2, SEPTIN8, SERBP1, SERBP1P5, SERHL2, SERINC2, SERPINA5, SERPINB13, SERPINB5, SESN1, SET, SETD4, SETD6, SETDB1, SETMAR, SF3B1, SF3B3, SF3B5, SFPQ, SFTPB, SFXN1, SFXN2, SFXN3, SFXN4, SGSH, SH2D3A, SH3RF2, SH3YL1, SHFL, SHISA5, SHISA9, SHLD2, SHLD2P3, SHPK, SHPRH, SHQ1, SHROOM3, SIAE, SIGMAR1, SINHCAF, SIPA1L2, SIRPB2, SIRT3, SIRT4, SIRT5, SIVA1, SIX2, SKA3, SLC11A2, SLC16A14, SLC16A1-AS1, SLC16A3, SLC16A5, SLC16A7, SLC18B1, SLC19A1, SLC1A3, SLC20A1, SLC22A5, SLC23A2, SLC25A1, SLC25A11, SLC25A12, SLC25A13, SLC25A15, SLC25A17, SLC25A18, SLC25A19, SLC25A21-AS1, SLC25A22, SLC25A23, SLC25A40, SLC25A5, SLC26A2, SLC26A6, SLC27A2, SLC27A3, SLC27A4, SLC29A1, SLC29A2, SLC2A4RG, SLC2A9, SLC30A9, SLC33A2, SLC35A4, SLC35B2, SLC35B4, SLC35D1, SLC35F2, SLC35G1, SLC36A4, SLC37A2, SLC37A4, SLC39A10, SLC39A4, SLC39A8, SLC43A3, SLC44A1, SLC44A2, SLC45A3, SLC4A7, SLC5A6, SLC66A2, SLC68A1, SLC6A11, SLC6A15 (PMID 38568856)
- SLC75A1, SLC7A5, SLC7A6, SLC9B2, SLCO2A1, SLCO4A1, SLFN13, SLIRP, SLITRK4, SLITRK5, SMAD1, SMAD4, SMAD5, SMAD6, SMARCB1, SMARCD2, SMC1A, SMC2, SMC3, SMC4, SMC6, SMG9, SMKR1, SMOX, SMPD2, SMPD4, SMPDL3B, SMUG1, SMYD2, SMYD4, SNAI1, SNCG, SNHG10, SNHG11, SNHG15, SNHG16, SNHG17, SNHG19, SNHG20, SNHG21, SNHG26, SNHG3, SNHG30, SNHG4, SNN, SNORA73B, SNORD100, SNORD104, SNORD17, SNORD83A, SNORD91A, SNRNP25, SNRNP40, SNRPA, SNRPA1, SNRPB, SNRPD1, SNRPD2, SNRPE, SNRPF, SNRPG, SNRPGP10, SNRPGP15, SNU13, SNX1, SNX17, SNX7, SOCS6, SORL1, SOX15, SOX7, SPACA6, SPAG5, SPAG8, SPATA33, AFG2B, SPATC1L, SPC24, SPC25, SPDL1, SPESP1, SPG7, SPIDR, SPIN4, SPR, SPRY1, SPRY2, SPRYD4, SPTLC3, SPTSSA, SQLE, SRD5A3, SRGAP3, SRI, SRM, SRP9, SRPK1, SRPX, SRPX2, SRRM1, SRRT, SRSF1, SRSF10, SRSF11, SRSF2, SRSF3, SRSF6, SRSF7, SRSF8, SS18L2, SSB, SSBP4, SSH3, SSNA1, SSRP1, SSU72, SSX2IP, ST14, ST18, ST3GAL4, STAG3L2, STAMBPL1, STARD13, STARD5, STAT3, STAT5B, STC1, STEAP2, STEAP3, STING1, STK16, STK25, STK26, STK32C, STMN1, STMP1, STN1, STOM, STOML1, STOML2, STRIP1, STUB1, STX10, STX18-AS1, STX2, SUCLA2, SUCLG2, SUFU, SUGP2, SUMF2 (PMID 38568856)
- SUMO2, SUN1, SUOX, SUPT16H, SUSD2, SUV39H2, SVEP1, SVIL, SYNCRIP, SYNE2, SYNPO, SYPL1, SYT8, SYTL1, TAB1, TACC3, TACSTD2, TADA1, TAF5L, TAF6L, TAGLN2, TAMM41, TARS2, TASOR, TATDN2, TAX1BP3, TAFAZZIN, TBC1D14, TBC1D24, TBC1D25, TBC1D4, TBC1D5, TBC1D8, TBC1D9B, TBCD, TBK1, TBL1XR1, TBL3, FASTKD4, TBX2-AS1, TCEA2, TCERG1, TCF19, TCF25, TCF3, TCF4, TCFL5, TCOF1, TCTN1, TCTN2, TDP1, TDRD3, TDRP, TEAD2, TEAD4, TEDC2, TENT5B, TESMIN, TEX261, TEX264, TFAM, TFAP2A, TFAP2C, TFB1M, TFB2M, TFCP2L1, TFPI, TFRC, TGFBR3, TGFBRAP1, TGIF2, TGM4, THADA, THAP11, THAP12, THAP4, THAP7, THBD, THBS1, THEM4, THEM6, THNSL1, THOC1, THOC2, THOC3, THOC6, THOC7, THRA, THRAP3, THSD4, THUMPD2, THYN1, TICRR, TIFA, TIMELESS, TIMM10, TIMM13, TIMM21, TIMM22, TIMM8A, TIMM8B, TIMM9, TINAGL1, TIPIN, TJP3, TK2, TKT, TLCD3A, TM7SF3, TM9SF1, TMA16, TMCO6, TMED1, TMED3, TMEM106C, TMEM107, TMEM109, TMEM120B, TMEM123, TMEM129, TMEM141, TMEM147-AS1, TMEM14A, TMEM150A, TMEM160, TMEM165, TMEM175, TMEM177, TMEM179B, TMEM183A, TMEM186, TMEM187, PEDS1, FAABTP, TMEM198B, TMEM201, TMEM203, TMEM205, TMEM217, TMEM222, TMEM223, TMEM231, TMEM243, TMEM250, TMEM33, TMEM39B, TMEM42, TMEM43, TMEM63A, TMEM64 (PMID 38568856)
- TMEM70, TMEM80, TMEM86B, TMEM94, TMEM97, TMPO, TMPO-AS1, TMTC3, TMTC4, TMUB1, TMX1, TNFAIP8, TIPE1, TNFRSF1A, TNFRSF25, TNFSF12, TNNI2, TNPO2, TNS2, TNS3, TNS4, TOB1, TOMM22, TOMM40, TOMM40L, TOMM5, TOMM7, TONSL, TOP1MT, TOR2A, TOR3A, TP53RK, TPCN1, TPI1, TPM2, TPX2, TRA2B, TRABD, TRABD2A, TRAF2, TRAF3IP2, TRAF4, TRAF7, TRAPPC1, TRAPPC2L, TRAPPC9, TRDMT1, TRERF1, TRIAP1, TRIDDENT, TRIM14, TRIM29, TRIM32, TRIM47, TRIM59, TRIM65, TRIM69, TRIM7, TRIP13, TRIP6, TRIQK, TRIT1, TRMT10C, TRMT1L, TRMT5, TRMT61A, TRMT61B, TRMU, TRNT1, TROAP, TRUB1, TRUB2, TSEN2, TSEN34, TSEN54, TSHZ1, TSKU, TSPAN1, TSPAN14, TSPAN15, TSPAN3, TSPAN4, TSPAN6, TSPO, TSR1, TSR3, TST, TTC13, TTC19, TTC23, IFT56, TTC27, TTC38, TTC8, TTF2, TTI1, TTK, TTLL12, TTPAL, TUB, TUBA1B, TUBA1C, TUBB, TUBB4B, TUBD1, TUBG1, TUBG2, TUBGCP2, TUBGCP3, TUBGCP4, TUBGCP5, TUFM, TUSC1, TWIST1, TWIST2, POLR1F, TWNK, TXN2, TXNL4A, TXNRD3, TYMS, TYSND1, U2AF2, UBAC1, UBAC2, UBAP2L, UBE2C, UBE2G2, UBE2N, UBE2T, UBE2V1, UBE3C, UBE3D, UBL4A, UBL7, UBLCP1, UBP1, UBQLN4, UBXN2B, UCA1, UCHL5, UCK1, UCK2, UCKL1, UGT8, UHRF1, UIMC1, ULK3, UMPS, UNC119B (PMID 38568856)
- UNC93B1, UQCC1, UQCC3, UQCR10, UQCR11, UQCRC1, UQCRC2, UQCRFS1, UQCRQ, URB1, URB2, URM1, UROD, UROS, USB1, USF1, USP1, USP13, USP19, USP21, USP24, USP31, USP39, UTP14A, UTP15, UTP20, UTP23, UTP4, UVSSA, VARS2, VAT1L, VCPKMT, VDAC1, VDAC1P8, VDAC3, VDR, VEGFB, VKORC1, VMA21, VPS25, VPS26B, VPS28, VPS51, VPS52, VPS9D1-AS1, VRK1, VSIG10, VSIR, WDHD1, WDR12, WDR18, WDR24, WDR27, WDR3, DYNC2I2, WDR35, WDR43, WDR46, WDR5, WDR54, WDR6, WDR73, WDR74, WDR75, WDR76, WDR77, WDR82, WDR83, WDR89, WDR90, DNAAF10, NTAQ1, WEE1, WFDC21P, WRAP53, WRAP73, WWC1, XPNPEP1, XPO1, XPO5, XPO7, XRCC1, XRCC3, XRCC5, XRCC6, XXYLT1, YARS2, YBX3, YDJC, YEATS4, ZBED4, ZBED5, ZBED5-AS1, ZBED6, ZBTB14, ZBTB16, ZBTB24, ZBTB25, ZBTB45, ZBTB7C, ZBTB9, ZC3H12A, ZC3H8, ZC3HAV1L, ZDHHC12, ZDHHC16, ZDHHC3, ZDHHC4, ZDHHC8, ZFP1, ZFP14, ZFP62, ZFYVE21, ZGRF1, ZHX1, ZMYM1, ZMYM3, ZMYND19, ZNF124, ZNF174, ZNF18, ZNF202, ZNF217, ZNF248, ZNF25, ZNF30, ZNF341, ZNF362, ZNF37BP, ZNF395, ZNF397, ZNF462, ZNF488, ZNF511, ZNF512B, ZNF524, ZNF552, ZNF574, ZNF580, ZNF584, ZNF589, ZNF599, ZNF618, ZNF629, ZNF639, ZNF652, ZNF688, ZNF692, ZNF704, ZNF706 (PMID 38568856)
- ZNF76, ZNF783, ZWILCH, ZWINT (PMID 38568856)
- PZP2P, AANAT, AASS, ABCA11P, ABHD16B, ABHD4, ABHD8, ABR, ACAA2, ACAD11, ACAP2-IT1, ACBD3-AS1, ACCS, ACHE, ACTBL2, ACTL10, ACTN4, ACVR2B-AS1, ADAM12, ADAM19, ADAM23, ADAMTS12, ADAMTS7, ADAMTSL4, ADD3, ADGRB2, ADNP-AS1, AGBL1, AGGF1P2, AHSA2P, AKAP12, AKAP19, AKT3, AKTIP, ALDH1A3-AS1, ALG12, ALMS1P1, ALOX5, ALPG, ALS2CL, ALX3, AMD1P3, ANGPT1, ANKMY2, ANO1-AS1, ANOS1, ANTKMT, ANTXR2, ANXA9, AOX1, APBB2, APLF, APTR, ARAP1-AS1, AREG, ARFGAP3, ARG2, ARHGAP12, ARHGAP28, ARHGAP29, ARHGAP9, ARHGEF25, ARHGEF26, ARHGEF34P, ARHGEF38, ARHGEF40, ARK2C, ARMCX4, ARMH1, ARVCF, ASB14, ASL, ATAT1, ATF7IP2, ATF7-NPFF, ATG10, ATOSB, ATP1A1-AS1, ATP1A4, ATP2B1-AS1, ATP5F1D, ATP5PBP5, ATP8B2, ATXN1, ATXN1-AS1, ATXN3, B3GALT5, B4GALNT2, B4GALT4-AS1, BAIAP3, BBC3, BBLN, BBOF1, BBS12, BCAR3-AS1, BCAT1, BCDIN3D-AS1, BCLAF3, BCO2, BEND7, BEST1, BEX2, BEX4, BHLHE41, BICDL1, BICDL2, BMAL1, BNIP3L, BPIFB1, BRWD3, BTBD19, BTC, BTN3A3, BUB1B-PAK6, BZW1-AS1, C10orf62, C13orf46, HDIP1, C1orf53, C1orf56, C1QTNF3, C20orf96, C5AR1, CA1, CABYR, CACNG6, CACTIN, CADPS2, CAPN12, CAPN8, CARD10, CARD9, CARS1-AS1, CASD1, CASKIN1, CASP5, CATSPERE, CATSPERG, CATSPERH, CAV1, CBLB, CBR1-AS1, CCBE1, CCDC112, CCDC144A, CCDC149, CCDC159, CCDC171, CCDC187, CCDC18-AS1 (PMID 34032870)
- CCDC28A, CCDC33, CCDC40, CCDC73, CCDC74BP1, CCDC81, CCDC82, CCDC85A, CCDC85B, CCDC91, CCDC92, CCL22, CCN2, CCN5, CCNB1IP1, CCNG2, CCNI, CCNJL, CCNL2, CCNO, CCNP, CCPG1, CCT6A2P, CCT6A3P, CD200R1, CD200R1L-AS1, CD27-AS1, CD44-AS1, CD63-AS1, CD83, CDC14A, CDC42EP3, CDH4, CDH8, CDK14, CDK19, CDK5RAP3, CDK7, CDKL2, CDKL5, CDKN2B, CEACAM19, CEACAM5, CEACAM6, CEACAM7, CECR2, CEP126, CEP250-AS1, CERS6-AS1, CFAP157, CFAP184, CFAP43, CFAP69, CFAP73, CFH, CHAC1, CHP1P2, CHROMR, CLDN9, CLEC18B, CLEC2D, CLHC1, CLIC5, CLIP3, CLIP4, CLN3, CLTRN, CLU, IFT38, CNN2P4, CNOT6LP1, CNTD1, COBLL1, COL28A1, COL4A4, COL5A1, COL5A2, COL7A1, COL8A1, COXFA4L2, CPEB2, CPM, CRACDL, CREB5, CRELD1, CRISPLD2, CROCCP3, CRTAC1, CRTC1, CRY2, CRYGS, CSGALNACT2, CST6, CSTA, CTAGE7P, CTAGE8, CTBP1-AS, CTF1, CTNS, CTXN1, CUTALP, CXCR5, CYBRD1, CYP24A1, CYP26B1, CYP2A13, CYP2B7P, CYP2U1, CYP39A1, CYP4V2, CYSRT1, DARS1-AS1, DBIL5P2, DBN1, DCBLD2, DCLK1, DCLK2, DCN, DDIT3, DDX47, DGCR6L, DIO2, DKK2, DLGAP1-AS2, DLL3, DM1-AS, DMBT1, DMGDH, DMRTA1, DNAI4, DNAJB9, DNAJC1, DNAJC10, DNAJC3-DT, DNASE1L2, DOK3, DPH6-DT, DRC8, DSG2-AS1, DTX3, DUOXA2, DUSP16, DUSP8, DYRK3, DYSF, DZANK1, ECEL1P1, EDA, EDEM1, EDN1 (PMID 34032870)
- EDRF1-AS1, EEF1A1P1, EGFR-AS1, EIF1, EIF2AK3, EIF4HP2, EMILIN3, EML2-AS1, EMX2, EMX2OS, ENO3, ENPP4, ENPP5, ENTREP1, EOLA1-DT, EOLA2-DT, EPB41, EPB41L4A-DT, EPHA10, EPOP, EPPK1, ERBIN, ERICH2, ERN1, ERVE-1, ESAM, ESX1, EVC2, EZR-AS1, F3, FABP5P3, FAM13A-AS1, FAM167A, FAM227A, FAM227B, FAM238C, FAM24B, FAM50B, SACK1E, FAM86B3P, FANCD2OS, FANK1, FARP1, FAT3, FBN1, FBXL3, FBXL9P, FBXO16, FBXO30, FBXO32, FBXW10, FBXW10B, FERMT2, FGD4, FGF1, FGF19, FIBIN, FKBP10, FKBP2, FKBP9P1, FLI1, FLVCR2, FLYWCH1, FMN2, FN1, FNDC10, FOCAD, FOSB, FOXB1, FOXO6-AS1, FRMPD3, FSD1L, FSD2, FSIP1, FSTL1, FTH1P16, FTH1P2, FTH1P7, FTH1P8, FTX, FUT3, GABARAPL1, GABBR1, GALNT7-DT, GAPDHP71, GARIN1A, GARS1, GARS1-DT, GAS2L2, GAS5, GBGT1, GBP1, GBP4, GCLC, GDF9, GDPD1, GEMIN7-AS1, GGNBP1, GGT6, GKN1, GLCCI1, GLI1, GLIPR1, GMDS-DT, GNAO1, GNG10, GNG4, GOLGA5, GOLGA6L10, GOLGA6L9, GOLGA8A, GOLGA8B, GPM6A, GPNMB, GPR179, GPRC5B, GPRIN2, GPS1, GPX8, GSDMB, GSTM3, GTF2I-AS1, GTF3C2-AS1, GTPBP2, GUCY1A2, GUCY2C, H2AC20, H2AZ1-DT, H3C6, H4C8, HBEGF, HCN4, HDAC2-AS2, HDX, HECW2, HHIPL2, HIC1, HIC2, HIF1A-AS3, HIVEP2, HKDC1, HLA-V, HMGB1P41, HMGN2P46, HMMR-AS1, HMOX1, HNF4G, HNRNPA1L2, HOTAIRM1, HOXC5 (PMID 34032870)
